Organism: Mus musculus

Ligands in cell-cell communication lists:
Ghrl (Appetite-regulating hormone): listed by OmniPath ligrecextra; PMID 16284174

Receptor: A0A0B4J1E4